enabled by LSB1 Scer
Organism: Saccharomyces cerevisiae S288C
Type: Gene Ontology causal activity model
Gene products: LSB1

Activities:
1. activity of LSB1 [no data found: GO_REF:0000015]